Organism: Homo sapiens
Source: ComPPI, location

Members (9918):
1. 2, A0A024R0K5, A0A024R3B9, A0A024R571, A0A068F658, A0A075B6H0, A0A087WSV6, A0A087WT20, A0A087WU53, A0A087WUD2, A0A087WVK1, A0A087WW00, A0A087WWB9, A0A087WWD4, A0A087WWG3, A0A087WX34, A0A087WX59, A0A087WXA3, A0A087WXB0, A0A087WXP3, A0A087WY96, A0A087WYB4, A0A087WYP9, A0A087WYR5, A0A087WYZ4, A0A087WZ70, A0A087WZT7, A0A087X0E7, A0A087X0H5, A0A087X140, A0A087X162, A0A087X1S5, A0A087X1S7, A0A087X1X9, A0A087X295, A0A087X2B0, A0A087X2I1, A0A0A0MQS0, A0A0A0MQW8, A0A0A0MQZ0, A0A0A0MR51, A0A0A0MR67, A0A0A0MR82, A0A0A0MR87, A0A0A0MR93, A0A0A0MR94, A0A0A0MRA8, A0A0A0MRB3, A0A0A0MRB5, A0A0A0MRC0
2. A0A0A0MRE5, A0A0A0MRG2, A0A0A0MRG9, A0A0A0MRQ0, A0A0A0MRS4, A0A0A0MRS8, A0A0A0MRT6, A0A0A0MRU4, A0A0A0MRV2, A0A0A0MRV4, A0A0A0MS38, A0A0A0MSA9, A0A0A0MSE8, A0A0A0MSV9, A0A0A0MSX3, A0A0A0MT35, A0A0A0MTC7, A0A0A0MTD6, A0A0A0MTG5, A0A0A0MTR5, A0A0A6YYH9, A0A0A6YYJ5, A0A0B4J1R2, A0A0B4J1S6, A0A0B4J1T8, A0A0B4J287, A0A0B4J2C2, A0A0C4DFM1, A0A0C4DFN3, A0A0C4DFP3, A0A0C4DFR1, A0A0C4DFT5, A0A0C4DFU4, A0A0C4DFX6, A0A0C4DFY0, A0A0C4DFZ6, A0A0C4DG17, A0A0C4DG49, A0A0C4DG95, A0A0C4DG97, A0A0C4DGA7, A0A0C4DGE8, A0A0C4DGQ8, A0A0C4DGU2, A0A0C4DGX8, A0A0C4DH22, A0A0D9SEM5, A0A0D9SEQ7, A0A0D9SG04, A0A0D9SG71
3. A0A0E3SU01, A0A0J9YXN7, A0A0K0K1J1, A0A0R4J2G7, A0A0S2Z4C5, A0A0U1RR07, A0A140VJL9, A0A140VJU8, A0A1B0GVV3, A0A1B1RVA9, A0A1C7CYX9, A0A1D5RMU6, A0A1W2PPR7, A0A1W2PQA9, A0A1X7SBR1, A0A224B028, A0A2P0CTB1, A0A2P0CTH9, A0A2Q3DQE3, A0A2R8Y2R4, A0A2R8Y4H2, A0A2R8Y4K2, A0A2R8Y5G2, A0A2R8Y5J3, A0A2R8Y5N1, A0A2R8Y5Z6, A0A2R8Y622, A0A2R8Y6D0, A0A2R8Y700, A0A2R8Y7A1, A0A2R8Y7Y3, A0A2R8YCS7, A0A2R8YDN7, A0A2R8YFV2, A0A2R8YGQ3, A0A2R8YH84, A0A5E8, A0AVG3, A0AVN6, A0JLN5, A0JNV7, A0N0L5, A0N0N3, A0N0N7, A0N0P2, A0N0Q0, A0N0Q1, A0N0Q3, A0N0R1, A0N0R2
4. A0N0X8, A0PJ49, A0PJ54, A0PJF5, A0PJJ9, A0S183, A0S2M1, A1A4V4, A1A515, A1A5C9, A1BG, A1L3A3, A1L3A9, A1L3Y1, A1L4F5, A1L4F9, A1L4Q0, A2A2L3, A2A2U1, A2A3F4, A2A3F7, A2A3U5, A2BDD9, A2M, A2ML1, A2RQD9, A2RRL5, A2RUF6, A2RUF7, A2TJK5, A3KLL5, A3QNQ0, A3QRJ0, A4D0R1, A4D0S9, A4D0T1, A4D0V9, A4D0Y8, A4D0Z4, A4D1B1, A4D1D0, A4D1D2, A4D1F7, A4D1L0, A4D1Q0, A4D1T5, A4D1T6, A4D1U7, A4D1X5, A4D2D3
5. A4D2L1, A4D2M9, A4D2P1, A4GALT, A4GNT, A4QPB0, A4UAE9, A5CKE2, A5D8W4, A5JJ20, A5JSJ9, A5JUU3, A5JUU5, A6NFI1, A6NFV8, A6NGA6, A6NGQ3, A6NGS0, A6NGW1, A6NHH0, A6NKM8, A6NLH6, A6NMV7, A6NN97, A6NNI4, A6PW57, A8K0B5, A8K0G1, A8K147, A8K1P5, A8K276, A8K673, A8K968, A8KA85, A8MQ02, A8MTF1, A8MZ84, AACS, AADAC, AADAT, AAK1, AAMP, AASDH, AATK, ABCA1, ABCA10, ABCA12, ABCA13, ABCA2, ABCA3
6. ABCA4, ABCA5, ABCA6, ABCA7, ABCA9, ABCB1, ABCB10, ABCB11, ABCB4, ABCB6, ABCB7, ABCB8, ABCB9, ABCC1, ABCC10, ABCC11, ABCC12, ABCC2, ABCC3, ABCC4, ABCC5, ABCC6, ABCC8, ABCC9, ABCD1, ABCD2, ABCD3, ABCD4, ABCE1, ABCG1, ABCG2, ABCG4, ABCG5, ABCG8, ABHD1, ABHD12, ABHD15, ABHD16A, ABHD17A, ABHD17B, ABHD2, ABHD3, ABHD6, ABI1, ABI2, ABI3, ABI3BP, ABITRAM, ABL1, ABL2
7. ABLIM1, ABLIM3, ABO, ABR, ABRA, ABRAXAS2, ABTB1, ACAA1, ACAD9, ACADM, ACADVL, ACAN, ACBD5, ACE, ACE2, ACER1, ACER3, ACHE, ACIN1, ACKR1, ACKR2, ACKR3, ACKR4, ACLY, ACOT13, ACOT2, ACOT6, ACOT9, ACOX1, ACOXL, ACP1, ACP2, ACP3, ACP7, ACR, ACRBP, ACSBG1, ACSBG2, ACSF2, ACSF3, ACSL1, ACSL3, ACSL4, ACSL5, ACSL6, ACSM1, ACSM2B, ACSM3, ACSM5, ACSS2
8. ACSS3, ACTA1, ACTA2, ACTB, ACTBL2, ACTC1, ACTG1, ACTG2, ACTL6A, ACTN1, ACTN2, ACTN3, ACTN4, ACTR10, ACTR1B, ACTR2, ACTR3, ACTR6, ACVR1, ACVR1B, ACVR1C, ACVR2A, ACVR2B, ACVRL1, ADA, ADA2, ADAM10, ADAM11, ADAM12, ADAM15, ADAM17, ADAM19, ADAM2, ADAM21, ADAM22, ADAM23, ADAM28, ADAM30, ADAM32, ADAM33, ADAM8, ADAM9, ADAMTS1, ADAMTS10, ADAMTS12, ADAMTS13, ADAMTS17, ADAMTS18, ADAMTS2, ADAMTS3
9. ADAMTS4, ADAMTS5, ADAMTS6, ADAMTS7, ADAMTS9, ADAMTSL1, ADAMTSL2, ADAMTSL3, ADAMTSL4, ADAMTSL5, ADAP1, ADAP2, ADCK1, ADCK2, ADCK5, ADCY1, ADCY10, ADCY2, ADCY3, ADCY4, ADCY5, ADCY6, ADCY7, ADCY8, ADCY9, ADCYAP1, ADCYAP1R1, ADD1, ADD2, ADD3, ADGRA1, ADGRA2, ADGRA3, ADGRB1, ADGRB2, ADGRB3, ADGRD1, ADGRE2, ADGRE5, ADGRF3, ADGRF5, ADGRG1, ADGRG3, ADGRG5, ADGRG6, ADGRG7, ADGRL1, ADGRL2, ADGRL3, ADGRV1
10. ADH1A, ADH1B, ADH1C, ADH7, ADHFE1, ADI1, ADIPOQ, ADIPOR1, ADIPOR2, ADM, ADM2, ADNP, ADORA1, ADORA2A, ADORA2B, ADORA3, ADPGK, ADRA1A, ADRA1B, ADRA1D, ADRA2A, ADRA2B, ADRA2C, ADRB1, ADRB2, ADRB3, ADRM1, ADSS2, ADTRP, AEBP1, AFAP1, AFAP1L1, AFAP1L2, AFDN, AFG1L, AFG3L2, AFM, AFP, AFTPH, AGA, AGAP1, AGAP11, AGAP2, AGAP3, AGAP7P, AGBL5, AGER, AGGF1, AGL, AGMO
11. AGO2, AGPAT1, AGPAT2, AGPAT3, AGPAT4, AGPAT5, AGPS, AGR2, AGRN, AGRP, AGT, AGTR1, AGTR2, AGTRAP, AHCYL1, AHI1, AHNAK, AHNAK2, AHRR, AHSG, AIDA, AIF1, AIF1L, AIFM1, AIFM2, AIG1, AIMP1, AIP, AJAP1, AJUBA, AK9, AKAP1, AKAP10, AKAP11, AKAP12, AKAP3, AKAP4, AKAP5, AKAP6, AKAP7, AKAP9, AKR1A1, AKR1B1, AKR1B10, AKR1B15, AKT1, AKT2, AKT3, AKTIP, ALAD
12. ALB, ALCAM, ALDH18A1, ALDH1A3, ALDH3A1, ALDH3A2, ALDOA, ALDOC, ALG1, ALG10, ALG10B, ALG11, ALG12, ALG14, ALG2, ALG5, ALG6, ALG8, ALG9, ALK, ALKAL1, ALKAL2, ALKBH4, ALKBH5, ALOX12, ALOX12B, ALOX15, ALOX15B, ALOX5, ALOX5AP, ALOXE3, ALPG, ALPI, ALPL, ALPP, ALS2, AMACR, AMBN, AMBP, AMDHD1, AMER1, AMER2, AMER3, AMFR, AMH, AMHR2, AMIGO1, AMIGO2, AMIGO3, AMN
13. AMOT, AMOTL1, AMOTL2, AMPD3, AMPH, AMTN, AMY1A, AMY1B, AMY1C, AMY2A, AMY2B, ANAPC1, ANAPC2, ANAPC5, ANG, ANGPT1, ANGPT2, ANGPT4, ANGPTL1, ANGPTL2, ANGPTL3, ANGPTL4, ANGPTL5, ANGPTL6, ANGPTL7, ANGPTL8, ANK1, ANK2, ANK3, ANKEF1, ANKFY1, ANKH, ANKIB1, ANKLE2, ANKRA2, ANKRD11, ANKRD13A, ANKRD20A1, ANKRD26, ANKRD27, ANKRD30A, ANKRD36BP1, ANKRD42, ANKRD46, ANKRD54, ANKS1A, ANKS1B, ANKS4B, ANLN, ANO1
14. ANO10, ANO3, ANO5, ANO6, ANO8, ANO9, ANOS1, ANPEP, ANTKMT, ANTXR1, ANTXR2, ANXA1, ANXA10, ANXA11, ANXA13, ANXA2, ANXA2P2, ANXA3, ANXA4, ANXA5, ANXA6, ANXA7, ANXA8, ANXA9, AOAH, AOC1, AOC3, AOPEP, AP1G2, AP2A1, AP2A2, AP2B1, AP2M1, AP2S1, AP3S1, AP3S2, AP4B1, AP5B1, AP5M1, AP5S1, AP5Z1, APAF1, APBB1, APBB1IP, APBB2, APC, APC2, APCDD1, APCDD1L, APCS
15. APEH, APH1A, APH1B, APLN, APLNR, APLP1, APLP2, APMAP, APOA1, APOA2, APOA4, APOA5, APOB, APOC1, APOC2, APOC3, APOC4, APOD, APOE, APOF, APOH, APOL1, APOL2, APOL3, APOL4, APOL5, APOL6, APOLD1, APOM, APOO, APOOL, APP, APPBP2, APPL1, APRT, AQP1, AQP10, AQP11, AQP2, AQP3, AQP4, AQP5, AQP6, AQP8, AQP9, ARAP1, ARAP2, ARAP3, ARB2A, ARC
16. ARCN1, AREG, AREL1, ARF1, ARF3, ARF4, ARF5, ARF6, ARFGAP1, ARFGAP2, ARFGEF2, ARFIP2, ARG1, ARHGAP10, ARHGAP12, ARHGAP18, ARHGAP19, ARHGAP21, ARHGAP22, ARHGAP23, ARHGAP24, ARHGAP25, ARHGAP28, ARHGAP29, ARHGAP31, ARHGAP32, ARHGAP33, ARHGAP36, ARHGAP4, ARHGAP44, ARHGAP45, ARHGAP6, ARHGAP9, ARHGDIG, ARHGEF1, ARHGEF10, ARHGEF10L, ARHGEF11, ARHGEF12, ARHGEF15, ARHGEF17, ARHGEF18, ARHGEF2, ARHGEF25, ARHGEF26, ARHGEF28, ARHGEF35, ARHGEF39, ARHGEF5, ARHGEF6
17. ARHGEF7, ARHGEF9, ARID1B, ARID2, ARID3A, ARID3C, ARID4A, ARID5B, ARK2C, ARL11, ARL13A, ARL13B, ARL14, ARL14EP, ARL15, ARL2, ARL2BP, ARL3, ARL4A, ARL4C, ARL4D, ARL6, ARL6IP1, ARL6IP5, ARL6IP6, ARL8A, ARL8B, ARLN, ARMC10, ARMC5, ARMC7, ARMC8, ARMH3, ARMH4, ARPC1A, ARPC2, ARPC3, ARPC5, ARPIN, ARR3, ARRB1, ARRB2, ARRDC1, ARRDC2, ARRDC3, ARRDC4, ARSA, ARSB, ARSF, ARSG
18. ARSI, ARSJ, ARSK, ART1, ART3, ART4, ART5, ARTN, ARV1, ARVCF, ASAH1, ASAH2, ASAP1, ASAP2, ASAP3, ASB11, ASB14, ASB16, ASB5, ASCC1, ASCC2, ASGR1, ASGR2, ASH1L, ASH2L, ASIC1, ASIC2, ASIC3, ASIC4, ASIP, ASPH, ASPM, ASPSCR1, ASTL, ASTN1, ASTN2, ATAD1, ATCAY, ATF4, ATF6, ATF6B, ATG13, ATG2A, ATG2B, ATG3, ATG4C, ATG5, ATG7, ATG9A, ATG9B
19. ATIC, ATL1, ATL2, ATL3, ATOH8, ATOX1, ATP10A, ATP10D, ATP11A, ATP11B, ATP11C, ATP12A, ATP13A1, ATP13A2, ATP13A3, ATP13A4, ATP1A1, ATP1A2, ATP1A3, ATP1A4, ATP1B1, ATP1B2, ATP1B3, ATP1B4, ATP23, ATP2A1, ATP2A2, ATP2A3, ATP2B1, ATP2B2, ATP2B3, ATP2B4, ATP2C1, ATP2C2, ATP4A, ATP4B, ATP5F1A, ATP5F1B, ATP5F1C, ATP5F1D, ATP5F1E, ATP5IF1, ATP5MC1, ATP5MC2, ATP5MC3, ATP5MF, ATP5MK, ATP5PO, ATP6AP1, ATP6AP2
20. ATP6V0A1, ATP6V0A2, ATP6V0A4, ATP6V0B, ATP6V0C, ATP6V0D1, ATP6V0D2, ATP6V0E1, ATP6V0E2, ATP6V1A, ATP6V1B1, ATP6V1B2, ATP6V1C1, ATP6V1D, ATP6V1E1, ATP6V1F, ATP6V1G1, ATP6V1G2, ATP6V1G3, ATP7A, ATP7B, ATP8A1, ATP8A2, ATP8B1, ATP8B2, ATP8B4, ATP9A, ATP9B, ATPSCKMT, ATRAID, ATRN, ATRNL1, ATXN10, ATXN2L, ATXN3, ATXN7L3, AUH, AUP1, AURKB, AURKC, AUTS2, AVEN, AVIL, AVL9, AVP, AVPI1, AVPR1A, AVPR1B, AVPR2, AXIN1
21. AXIN2, AXL, AZGP1, AZIN2, AZU1, B1AKP1, B1AKQ8, B1ALM3, B1ALM5, B1AMU0, B2M, B2R4S9, B3GALNT1, B3GALT1, B3GALT2, B3GALT4, B3GALT5, B3GALT6, B3GAT1, B3GNT2, B3GNT3, B3KNS5, B3KP96, B3KQX9, B3KRT8, B3KT41, B3KT64, B3KTY4, B3KUN7, B3KVK2, B3KWG5, B3KY94, B3TIK8, B4DEY6, B4DFF3, B4DGU4, B4DJ07, B4DLN1, B4DN67, B4DNL4, B4DRK2, B4DTF9, B4DY26, B4DYP1, B4DYV8, B4E1Q4, B4GALNT1, B4GALNT2, B4GALT1, B4GALT2
22. B4GALT3, B4GALT4, B4GALT5, B4GALT6, B4GALT7, B4GAT1, B5MCE7, B5MCT7, B5MCT9, B5MCX7, B5MCY9, B5MDQ0, B6VEX4, B7WPD9, B7Z278, B7Z2R7, B7Z2T4, B7Z3H4, B7Z5P7, B7ZAV2, B7ZLU9, B8ZZ99, B8ZZS2, B9D1, B9D2, BAALC, BACC1, BACE1, BACE2, BAD, BAG2, BAG3, BAG4, BAG6, BAGE, BAGE4, BAIAP2, BAIAP2L1, BAIAP3, BAK1, BAMBI, BANF1, BANK1, BASP1, BATF2, BAX, BBOF1, BBS2, BBS4, BBS7
23. BBS9, BCAM, BCAN, BCAP29, BCAP31, BCAR1, BCAR3, BCAS3, BCHE, BCL10, BCL11B, BCL2, BCL2L1, BCL2L10, BCL2L11, BCL2L13, BCL2L14, BCL2L2, BCL3, BCORL1, BCR, BCS1L, BDKRB1, BDKRB2, BDNF, BEAN1, BECN1, BEGAIN, BEST1, BEST2, BET1, BET1L, BFAR, BFSP1, BFSP2, BGLAP, BGN, BICC1, BICD1, BICD2, BID, BIK, BIN1, BIN2, BIRC2, BIRC5, BIRC6, BIVM, BLCAP, BLK
24. BLNK, BLOC1S1, BLOC1S6, BLTP2, BLTP3B, BLVRB, BMP1, BMP10, BMP15, BMP2, BMP2K, BMP3, BMP4, BMP5, BMP6, BMP7, BMP8B, BMPER, BMPR1A, BMPR1B, BMPR2, BMX, BNIP1, BNIP3, BOC, BOK, BORCS5, BPI, BPIFA1, BPIFA2, BPIFB1, BPIFB2, BPIFB3, BRAF, BRCA1, BRI3BP, BRICD5, BRINP1, BRINP2, BRINP3, BRK1, BRPF1, BRPF3, BRSK1, BSCL2, BSG, BSN, BSND, BSPRY, BST1
25. BST2, BTBD7, BTBD8, BTC, BTD, BTK, BTN1A1, BTN2A1, BTN2A2, BTN3A1, BTN3A2, BTN3A3, BTNL3, BTNL8, BTRC, BZW2, C10orf90, C11orf24, C11orf52, C11orf87, C12orf76, C14orf93, C15orf61, C16orf54, C16orf74, C16orf89, C17orf67, C18orf21, C19orf12, C19orf18, C19orf47, C1GALT1, C1GALT1C1, C1QA, C1QB, C1QBP, C1QC, C1QL1, C1QL3, C1QL4, C1QTNF1, C1QTNF2, C1QTNF3, C1QTNF4, C1QTNF5, C1QTNF6, C1QTNF7, C1QTNF8, C1QTNF9, C1QTNF9B
26. C1R, C1RL, C1S, C1orf159, C1orf162, C1orf43, C1orf74, C2, C20orf141, C2CD4C, C2CD5, C2orf69, C2orf72, C3, C3AR1, C3orf33, C3orf38, C4A, C4B, C4BPA, C4BPB, C5, C5AR1, C5AR2, C5orf46, C6, C6orf120, C6orf136, C6orf15, C6orf47, C6orf89, C7, C8A, C8B, C8G, C9, C9IZY8, C9J3G2, C9J4K5, C9J5W8, C9J7K9, C9J9K3, C9J9P4, C9J9W2, C9JBE7, C9JEA7, C9JFV4, C9JIZ3, C9JJT2, C9JJX6
27. C9JJZ8, C9JQV6, C9JR67, C9JVC3, C9JYL6, C9K0J5, C9orf72, CA11, CA12, CA14, CA2, CA4, CA6, CA9, CAB39, CABCOCO1, CABLES2, CABP1, CABP2, CABP4, CABS1, CABYR, CACFD1, CACHD1, CACNA1A, CACNA1B, CACNA1C, CACNA1D, CACNA1E, CACNA1F, CACNA1G, CACNA1H, CACNA1I, CACNA1S, CACNA2D1, CACNA2D2, CACNA2D3, CACNB1, CACNB2, CACNB3, CACNB4, CACNG1, CACNG2, CACNG3, CACNG4, CACNG5, CACNG7, CAD, CADM1, CADM2
28. CADM3, CADM4, CADPS, CADPS2, CALB1, CALB2, CALCA, CALCB, CALCR, CALCRL, CALD1, CALHM3, CALHM4, CALHM5, CALM1, CALM2, CALM3, CALML5, CALR, CALU, CALY, CAMK1G, CAMK2A, CAMK2B, CAMK2D, CAMK2G, CAMK2N1, CAMKK2, CAMLG, CAMP, CAMSAP3, CAND1, CANT1, CANX, CAP1, CAP2, CAPG, CAPN1, CAPN10, CAPN15, CAPN2, CAPN3, CAPN5, CAPNS1, CAPRIN1, CAPRIN2, CAPS, CAPZA1, CAPZA2, CARD11
29. CARD14, CARD6, CARMIL1, CARMIL2, CARTPT, CASD1, CASK, CASKIN1, CASKIN2, CASP1, CASP4, CASR, CASS4, CAST, CAT, CATIP, CATSPER1, CATSPER2, CATSPER3, CATSPER4, CATSPERD, CATSPERG, CAV1, CAV2, CAV3, CAVIN1, CAVIN2, CAVIN3, CAVIN4, CBARP, CBL, CBLB, CBLC, CBLIF, CBLN1, CBLN2, CBLN3, CBLN4, CBR3, CBR4, CBY2, CC2D1A, CC2D2A, CCBE1, CCDC107, CCDC112, CCDC124, CCDC126, CCDC134, CCDC136
30. CCDC141, CCDC144A, CCDC144NL, CCDC15, CCDC154, CCDC167, CCDC170, CCDC172, CCDC180, CCDC181, CCDC24, CCDC39, CCDC40, CCDC47, CCDC62, CCDC66, CCDC69, CCDC70, CCDC78, CCDC8, CCDC80, CCDC85C, CCDC88A, CCDC93, CCDC97, CCER1, CCK, CCKAR, CCKBR, CCL1, CCL11, CCL13, CCL14, CCL15, CCL16, CCL17, CCL18, CCL19, CCL2, CCL20, CCL21, CCL22, CCL23, CCL24, CCL25, CCL26, CCL27, CCL28, CCL3, CCL3L1
31. CCL4, CCL4L1, CCL5, CCL7, CCL8, CCN1, CCN2, CCN3, CCN4, CCN5, CCN6, CCNF, CCNI2, CCNJL, CCNT2, CCNY, CCNYL1, CCR1, CCR10, CCR2, CCR3, CCR4, CCR5, CCR6, CCR7, CCR8, CCR9, CCRL2, CCT2, CCT3, CCT8, CD101, CD109, CD14, CD151, CD160, CD163, CD164, CD164L2, CD177, CD180, CD19, CD1A, CD1B, CD1D, CD1E, CD2, CD200, CD200R1, CD209
32. CD22, CD226, CD24, CD244, CD247, CD248, CD27, CD274, CD276, CD28, CD2AP, CD300A, CD300C, CD300E, CD300LB, CD300LD, CD300LD-AS1, CD300LF, CD300LG, CD302, CD320, CD33, CD34, CD36, CD37, CD38, CD3D, CD3E, CD3G, CD4, CD40, CD40LG, CD44, CD46, CD47, CD48, CD5, CD52, CD53, CD55, CD58, CD59, CD5L, CD6, CD63, CD68, CD69, CD7, CD70, CD72
33. CD74, CD79A, CD79B, CD80, CD81, CD82, CD83, CD84, CD86, CD8A, CD8B, CD9, CD93, CD96, CD99, CD99L2, CDA, CDAN1, CDC14B, CDC37L1, CDC42, CDC42BPA, CDC42BPB, CDC42BPG, CDC42EP1, CDC42EP2, CDC42EP3, CDC42EP4, CDC42EP5, CDC42SE1, CDC42SE2, CDCA3, CDCA4, CDCA8, CDCP1, CDH1, CDH10, CDH11, CDH12, CDH13, CDH15, CDH16, CDH17, CDH18, CDH19, CDH2, CDH22, CDH23, CDH24, CDH26
34. CDH3, CDH4, CDH5, CDH6, CDH7, CDH8, CDH9, CDHR1, CDHR2, CDHR3, CDHR5, CDIPT, CDK1, CDK10, CDK13, CDK14, CDK16, CDK5, CDK5R1, CDK5R2, CDK5RAP2, CDK6, CDKAL1, CDKL1, CDKL5, CDNF, CDON, CDS1, CDS2, CDSN, CDV3, CEACAM1, CEACAM19, CEACAM21, CEACAM3, CEACAM5, CEACAM6, CEACAM7, CEACAM8, CEL, CELA1, CELA2B, CELA3A, CELA3B, CELF4, CELSR1, CELSR2, CELSR3, CEMIP, CEMIP2
35. CEND1, CENPC, CENPE, CENPF, CENPI, CEP120, CEP126, CEP131, CEP15, CEP162, CEP164, CEP170, CEP19, CEP20, CEP290, CEP295, CEP41, CEP55, CEP57L1, CEP68, CEP83, CEP89, CEPT1, CER1, CERCAM, CERK, CERS2, CERS3, CERS4, CERS5, CERS6, CES2, CES4A, CETP, CFAP100, CFAP157, CFAP20, CFAP206, CFAP251, CFAP299, CFAP300, CFAP36, CFAP410, CFAP418, CFAP47, CFAP53, CFAP57, CFAP58, CFAP69, CFAP73
36. CFAP91, CFAP97, CFB, CFC1, CFD, CFH, CFHR1, CFHR2, CFHR3, CFHR4, CFHR5, CFI, CFL1, CFL2, CFLAR, CFP, CFTR, CGA, CGB1, CGB2, CGB7, CGB8, CGN, CGNL1, CGREF1, CGRRF1, CH25H, CHAD, CHAMP1, CHCHD10, CHCHD2, CHCHD2P9, CHCHD7, CHD1L, CHD6, CHD8, CHD9, CHEK1, CHGA, CHGB, CHI3L1, CHI3L2, CHIA, CHIC2, CHID1, CHIT1, CHL1, CHMP1B, CHMP2A, CHMP2B
37. CHMP3, CHMP4A, CHMP4B, CHMP4C, CHMP5, CHN2, CHODL, CHP1, CHP2, CHPF2, CHPT1, CHRD, CHRDL1, CHRDL2, CHRM1, CHRM2, CHRM3, CHRM4, CHRNA1, CHRNA2, CHRNA3, CHRNA4, CHRNA5, CHRNA6, CHRNA7, CHRNA9, CHRNB1, CHRNB2, CHRNB3, CHRNB4, CHRND, CHRNE, CHRNG, CHST1, CHST10, CHST11, CHST12, CHST13, CHST14, CHST15, CHST3, CHST4, CHST6, CHST7, CHST8, CHST9, CHSY1, CHUK, CIAO3, CIB1
38. CIB2, CIBAR1, CIDEB, CILK1, CILP, CILP2, CIP2A, CISD1, CISD2, CIZ1, CKAP5, CKB, CKLF, CKMT1A, CKMT2, CLASP1, CLASP2, CLC, CLCA1, CLCA2, CLCA4, CLCC1, CLCF1, CLCN1, CLCN2, CLCN3, CLCN5, CLCN6, CLCN7, CLDN1, CLDN10, CLDN11, CLDN12, CLDN14, CLDN15, CLDN16, CLDN17, CLDN18, CLDN19, CLDN2, CLDN20, CLDN22, CLDN23, CLDN3, CLDN4, CLDN5, CLDN6, CLDN7, CLDN8, CLDN9
39. CLDND1, CLDND2, CLEC10A, CLEC11A, CLEC12A, CLEC14A, CLEC16A, CLEC17A, CLEC18A, CLEC19A, CLEC1A, CLEC1B, CLEC2A, CLEC2B, CLEC2D, CLEC2L, CLEC3A, CLEC3B, CLEC4A, CLEC4C, CLEC4D, CLEC4E, CLEC4F, CLEC4G, CLEC4M, CLEC5A, CLEC7A, CLEC9A, CLGN, CLIC1, CLIC2, CLIC4, CLIC5, CLIC6, CLIP3, CLMN, CLMP, CLN3, CLN5, CLN6, CLN8, CLNS1A, CLPS, CLPSL1, CLPSL2, CLPTM1, CLPTM1L, CLRN1, CLRN3, CLSTN1
40. CLSTN3, CLTA, CLTB, CLTC, CLTCL1, CLTRN, CLU, CLUAP1, CMA1, CMKLR1, CMKLR2, CMTM1, CMTM2, CMTM3, CMTM4, CMTM5, CMTM6, CMTM7, CMTM8, CMTR2, CNDP1, CNGA1, CNGA2, CNGA3, CNGB1, CNGB3, CNIH1, CNIH2, CNIH3, CNIH4, CNKSR1, CNKSR2, CNKSR3, CNMD, CNN2, CNN3, CNNM1, CNNM2, CNNM3, CNNM4, CNOT1, CNOT2, CNOT6, CNP, CNPPD1, CNPY2, CNPY4, CNR1, CNR2, CNRIP1
41. CNST, CNTF, CNTFR, CNTN1, CNTN2, CNTN3, CNTN4, CNTN5, CNTNAP1, CNTNAP2, CNTNAP3, CNTNAP3B, CNTNAP4, COA1, COA3, COBL, COBLL1, COCH, COG2, COG3, COL10A1, COL11A1, COL11A2, COL12A1, COL13A1, COL14A1, COL15A1, COL16A1, COL17A1, COL18A1, COL19A1, COL1A1, COL1A2, COL20A1, COL24A1, COL25A1, COL26A1, COL2A1, COL3A1, COL4A1, COL4A2, COL4A3, COL4A4, COL4A5, COL4A6, COL5A1, COL5A2, COL5A3, COL6A1, COL6A2
42. COL6A3, COL6A5, COL7A1, COL8A1, COL8A2, COL9A1, COL9A2, COL9A3, COLEC10, COLEC11, COLEC12, COLQ, COMMD3, COMMD4, COMMD9, COMP, COMT, COMTD1, COPA, COPRS, COPS4, COPZ1, COQ2, COQ7, CORIN, CORO1A, CORO1B, CORO1C, CORO2A, CORO2B, CORO7, CORT, COTL1, COX10, COX14, COX15, COX18, COX4I1, COX4I2, COX5B, COX6A1, COX6B2, COX6C, COX7A2, COX7B, COX7C, COX8A, CP, CPA1, CPA2
43. CPA4, CPA5, CPA6, CPAMD8, CPAP, CPB2, CPD, CPE, CPEB1, CPEB2, CPEB3, CPEB4, CPLANE2, CPLX3, CPLX4, CPM, CPN1, CPN2, CPNE1, CPNE3, CPNE6, CPNE7, CPNE9, CPOX, CPPED1, CPT1A, CPT1B, CPT2, CPXM1, CPZ, CR1, CR2, CRACR2A, CRB1, CRB2, CRB3, CREB3L1, CREB3L3, CREB5, CREG1, CRELD1, CRELD2, CRH, CRHBP, CRHR1, CRHR2, CRIM1, CRIP2, CRIPT, CRIPTO
44. CRIPTO3, CRISP2, CRISP3, CRISPLD2, CRK, CRKL, CRLF1, CRLF2, CRLF3, CRLS1, CRMP1, CRNN, CROCC, CRP, CRTAC1, CRTAM, CRTAP, CRTC1, CRY2, CRYAB, CRYGD, CRYL1, CRYZ, CSDC2, CSDE1, CSF1, CSF1R, CSF2, CSF2RA, CSF2RB, CSF3, CSF3R, CSGALNACT2, CSH1, CSH2, CSHL1, CSK, CSMD1, CSMD2, CSN1S1, CSN2, CSN3, CSNK1A1, CSNK1D, CSNK2B, CSPG4, CSPG5, CST1, CST11, CST2
45. CST3, CST4, CST5, CST6, CST7, CST9, CST9L, CSTA, CSTB, CTBS, CTDP1, CTF1, CTHRC1, CTLA4, CTNNA1, CTNNA2, CTNNA3, CTNNAL1, CTNNB1, CTNNBIP1, CTNND1, CTNND2, CTRB1, CTRB2, CTRC, CTRL, CTSA, CTSB, CTSC, CTSD, CTSE, CTSF, CTSG, CTSH, CTSK, CTSL, CTSL3P, CTSO, CTSS, CTSV, CTSW, CTSZ, CTTN, CTTNBP2, CTXN3, CUBN, CUL3, CUTA, CUX1, CUZD1
46. CX3CL1, CX3CR1, CXADR, CXCL1, CXCL10, CXCL11, CXCL12, CXCL13, CXCL14, CXCL16, CXCL17, CXCL2, CXCL3, CXCL5, CXCL6, CXCL8, CXCL9, CXCR1, CXCR2, CXCR3, CXCR4, CXCR5, CXorf66, CYB561, CYB561A3, CYB561D1, CYB561D2, CYB5A, CYB5B, CYB5D2, CYB5R2, CYB5R3, CYBA, CYBB, CYBC1, CYBRD1, CYC1, CYFIP1, CYFIP2, CYLD, CYP19A1, CYP1A1, CYP20A1, CYP24A1, CYP26B1, CYP2A13, CYP2B6, CYP2C18, CYP2C19, CYP2C8
47. CYP2C9, CYP2E1, CYP2J2, CYP2S1, CYP2U1, CYP2W1, CYP3A5, CYP3A7, CYP46A1, CYP4A11, CYP4A22, CYP4B1, CYP4F12, CYP4F2, CYP4V2, CYP4X1, CYP51A1, CYP7B1, CYRIB, CYS1, CYSLTR1, CYSLTR2, CYSRT1, CYTH1, CYTH2, CYTH3, CYTH4, CYTIP, CYYR1, D0EI67, D3DPQ1, D3DPQ2, D3YTC8, D4HNR6, D4PHA4, D6R938, D6R9V8, D6RAA5, D6RAH7, D6RDN0, D6RF48, D6RFH2, D6RHZ6, D6RJC6, DAAM1, DAB1, DAB2, DAB2IP, DAD1, DAG1
48. DAGLA, DAGLB, DAPK1, DAPP1, DBH, DBN1, DBNL, DCAF13, DCAF15, DCAF16, DCAF6, DCAKD, DCBLD1, DCBLD2, DCC, DCD, DCDC2, DCHS1, DCHS2, DCLK1, DCN, DCP2, DCST1, DCSTAMP, DCT, DCTN1, DCTN6, DCUN1D2, DCX, DCXR, DDAH1, DDB1, DDB2, DDIAS, DDN, DDOST, DDR1, DDR2, DDT, DDTL, DDX11, DDX3X, DDX50, DDX60, DDX60L, DEAF1, DEFA1B, DEFA3, DEFA5, DEFA6
49. DEFB1, DEFB103B, DEFB104A, DEFB108B, DEFB109B, DEFB112, DEFB115, DEFB118, DEFB121, DEFB124, DEFB127, DEFB128, DEFB131A, DEFB132, DEFB4A, DEGS1, DENND10, DENND1A, DENND1B, DENND2A, DENND2B, DENND3, DENND4A, DENND4B, DENND4C, DENND5A, DENND5B, DEPTOR, DERA, DERL1, DERL2, DERL3, DES, DESI2, DEXI, DFFA, DGAT1, DGAT2, DGAT2L6, DGKD, DGKE, DGKG, DGKI, DGKQ, DGKZ, DHCR24, DHCR7, DHH, DHODH, DHPS
50. DHRS11, DHRS13, DHRS3, DHRS7B, DHRS9, DHRSX, DIABLO, DIAPH1, DIAPH3, DIO3, DIP2A, DIP2B, DIP2C, DIPK1A, DIPK1B, DIPK2A, DIRAS1, DIRAS2, DIRAS3, DIS3L, DISC1, DISP1, DISP3, DKK1, DKK2, DKK3, DKK4, DKKL1, DLC1, DLG1, DLG2, DLG3, DLG4, DLG5, DLGAP1, DLGAP2, DLGAP3, DLGAP4, DLK1, DLK2, DLL1, DLL4, DLX1, DMBT1, DMD, DMKN, DMP1, DMPK, DMTN, DMWD
51. DMXL2, DNAAF1, DNAAF11, DNAAF4, DNAAF5, DNAH1, DNAH11, DNAH12, DNAH14, DNAH2, DNAH6, DNAH7, DNAH9, DNAI1, DNAI2, DNAJA1, DNAJA2, DNAJA3, DNAJA4, DNAJB12, DNAJB13, DNAJB14, DNAJB4, DNAJC1, DNAJC10, DNAJC11, DNAJC13, DNAJC14, DNAJC15, DNAJC16, DNAJC18, DNAJC19, DNAJC27, DNAJC3, DNAJC30, DNAJC4, DNAJC5, DNAJC5B, DNAJC6, DNAJC9, DNAL4, DNALI1, DNASE1, DNASE1L1, DNASE1L2, DNASE1L3, DNASE2B, DNER, DNHD1, DNM1
52. DNM2, DNM3, DOC2A, DOC2B, DOCK10, DOCK2, DOCK4, DOCK5, DOCK7, DOCK8, DOK5, DOK6, DOLK, DOLPP1, DONSON, DPAGT1, DPEP1, DPEP3, DPH1, DPM2, DPM3, DPP10, DPP3, DPP4, DPP6, DPP7, DPP8, DPP9, DPT, DPY19L1, DPY19L2, DPY19L2P1, DPY19L3, DPY19L4, DPYSL2, DPYSL3, DQX1, DRAM1, DRAM2, DRAXIN, DRD1, DRD2, DRD3, DRD4, DRD5, DRICH1, DRP2, DSC1, DSC2, DSC3
53. DSCAM, DSCAML1, DSE, DSEL, DSG1, DSG2, DSG3, DSG4, DSN1, DSP, DST, DSTYK, DTNA, DTNBP1, DUOX1, DUOX2, DUOXA1, DUS1L, DUSP15, DUSP3, DUSP5, DVL1, DVL3, DXO, DYM, DYNC1H1, DYNC2H1, DYNC2I1, DYNC2LI1, DYNLL2, DYNLT1, DYNLT2B, DYNLT4, DYRK1A, DYSF, E1CKY7, E5RFY4, E5RGS4, E5RHG8, E5RHM5, E7EMD6, E7EMZ9, E7EN51, E7EN65, E7ENK3, E7ENM0, E7ENW7, E7EP82, E7EPC3, E7EPC8
54. E7EPP7, E7EQH8, E7EQN4, E7ES33, E7ESK6, E7ETP7, E7EUC4, E7EUL7, E7EUY1, E7EV90, E7EVA0, E7EVJ5, E7EWD3, E7EWM2, E7EWS8, E9KL36, E9PAP3, E9PAX0, E9PBC6, E9PBG7, E9PBI9, E9PC69, E9PCM4, E9PCP0, E9PD56, E9PDC3, E9PDF6, E9PDI2, E9PDU5, E9PE22, E9PE96, E9PEE8, E9PEH6, E9PEI4, E9PEJ6, E9PF55, E9PF82, E9PFI4, E9PFI7, E9PFN4, E9PFW3, E9PG19, E9PGF5, E9PGX4, E9PH60, E9PHR9, E9PHV5, E9PHY5, E9PIL2, E9PJK1
55. E9PKC0, E9PKE2, E9PL79, E9PMR6, E9PN83, E9PNK6, E9PNS3, E9PP81, E9PP91, E9PPB3, E9PPQ1, E9PS74, E9PSF2, E9PSI1, EBAG9, EBF1, EBF2, EBI3, EBP, EBPL, ECE1, ECE2, ECEL1, ECM1, ECM2, ECRG4, ECSCR, ECT2, EDA, EDA2R, EDAR, EDDM3B, EDEM1, EDIL3, EDN1, EDN2, EDN3, EDNRA, EDNRB, EEA1, EEF1A1, EEF1A1P5, EEF1AKMT1, EEF1AKMT4, EEF1AKMT4-ECE2, EEF2, EEPD1, EFCAB11, EFCAB2, EFCAB7
56. EFEMP1, EFEMP2, EFNA1, EFNA2, EFNA3, EFNA4, EFNA5, EFNB1, EFNB2, EFNB3, EFR3A, EFR3B, EGF, EGFL6, EGFL7, EGFL8, EGFLAM, EGFR, EGLN1, EGLN2, EGLN3, EHBP1, EHBP1L1, EHD1, EHD2, EHD3, EHD4, EI24, EIF2A, EIF2B1, EIF2B2, EIF3L, EIF5, EIF5B, ELANE, ELAPOR2, ELFN1, ELFN2, ELMO1, ELMO2, ELMO3, ELMOD2, ELN, ELOA, ELOC, ELOVL1, ELOVL2, ELOVL3, ELOVL4, ELOVL5
57. ELOVL6, ELOVL7, ELP4, ELSPBP1, EMB, EMC1, EMC10, EMC3, EMC4, EMC6, EMC7, EMCN, EMD, EMID1, EMILIN1, EMILIN2, EMILIN3, EMP1, EMP2, EMP3, ENAH, ENAM, ENDOD1, ENDOU, ENG, ENKD1, ENO1, ENO2, ENO3, ENOX1, ENOX2, ENPEP, ENPP1, ENPP2, ENPP3, ENPP4, ENPP5, ENPP6, ENPP7, ENTPD1, ENTPD2, ENTPD3, ENTPD4, ENTPD5, ENTPD6, ENTPD7, ENTR1, ENTREP3, EPB41, EPB41L1
58. EPB41L2, EPB41L3, EPB41L4A, EPB41L4B, EPB41L5, EPB42, EPCAM, EPDR1, EPG5, EPHA1, EPHA10, EPHA2, EPHA3, EPHA4, EPHA5, EPHA6, EPHA7, EPHA8, EPHB1, EPHB2, EPHB3, EPHB4, EPHB6, EPHX1, EPM2A, EPN1, EPN2, EPN3, EPO, EPOR, EPPIN, EPPK1, EPRS1, EPS15, EPS15L1, EPS8, EPS8L1, EPS8L2, EPS8L3, EPSTI1, EPX, EPYC, ERAP1, ERAP2, ERAS, ERBB2, ERBB3, ERBB4, ERBIN, ERC1
59. ERC2, ERCC6L, EREG, ERFE, ERG28, ERGIC1, ERGIC2, ERGIC3, ERH, ERLIN1, ERLIN2, ERMAP, ERMARD, ERMN, ERMP1, ERO1A, ERP29, ERP44, ERRFI1, ERVW-1, ESAM, ESCO2, ESF1, ESM1, ESPN, ESR1, ESR2, ESS2, ESYT1, ESYT2, ESYT3, ETNK1, ETS2, EVA1A, EVA1B, EVA1C, EVC, EVC2, EVI2A, EVL, EVPL, EXD3, EXO1, EXOC1, EXOC3-AS1, EXOC3L1, EXOC4, EXOC7, EXOC8, EXOG
60. EXT1, EXT2, EXTL1, EXTL2, EXTL3, EYS, EZR, F10, F11, F11R, F12, F13A1, F13B, F2, F2R, F2RL1, F2RL2, F2RL3, F2Z2Y8, F3, F5, F5GWI4, F5GX32, F5GX71, F5GYU8, F5GZ78, F5GZI3, F5H032, F5H1T4, F5H3B6, F5H496, F5H522, F5H5A1, F5H6P3, F5H6W4, F5H8D1, F5H8F7, F6U1T9, F6UJY1, F6VUX8, F6WC43, F7, F8, F8VQZ7, F8VSH2, F8VSL7, F8VU56, F8VZ81, F8W6G1, F8W6I9
61. F8W6M3, F8W7F7, F8W7G1, F8W7U0, F8W7W8, F8W8D4, F8W946, F8W9L8, F8WBA3, F8WC86, F9, FA2H, FAAH, FAAP20, FABP2, FABP3, FABP5, FABP7, FADD, FADS1, FADS2, FADS3, FADS6, FAF1, FAF2, FAIM, FAIM2, FAM107A, FAM117B, FAM120A, FAM120C, FAM131A, FAM135A, FAM135B, FAM13A, FAM156A, FAM161A, FAM163B, FAM168A, FAM168B, FAM170A, FAM171A1, FAM171B, FAM174A, FAM184A, FAM193A, FAM20A, FAM20B, FAM20C, FAM210A
62. FAM210B, FAM222A, FAM234A, FAM234B, FAM241A, FAM241B, FAM24B, FAM3A, FAM3B, FAM3C, FAM3D, FAM72A, FAM72B, FAM72D, FAM83B, FAM89B, FAM8A1, FAM90A1, FANCG, FAP, FAR1, FAR2, FARP1, FARS2, FAS, FASLG, FASN, FASTKD2, FAT1, FAT3, FAU, FAXC, FAXDC2, FBF1, FBLIM1, FBLN1, FBLN2, FBLN5, FBLN7, FBN1, FBN2, FBN3, FBP2, FBRSL1, FBXL2, FBXO16, FBXO24, FBXO28, FBXO38, FBXO41
63. FBXO45, FBXW12, FCAR, FCER1A, FCER1G, FCER2, FCGBP, FCGR1A, FCGR2A, FCGR2B, FCGR3A, FCGR3B, FCGRT, FCHO1, FCHO2, FCHSD1, FCHSD2, FCMR, FCN1, FCN2, FCN3, FCRL1, FCRL2, FCRL3, FCRL4, FCRL5, FDCSP, FDFT1, FECH, FER, FERMT1, FERMT2, FERMT3, FES, FETUB, FEZ1, FEZ2, FFAR1, FFAR2, FFAR3, FGA, FGB, FGD1, FGD2, FGD3, FGD4, FGD5, FGD6, FGF1, FGF10
64. FGF11, FGF12, FGF13, FGF14, FGF16, FGF17, FGF18, FGF19, FGF2, FGF20, FGF21, FGF23, FGF3, FGF4, FGF5, FGF6, FGF7, FGF8, FGF9, FGFBP1, FGFBP2, FGFR1, FGFR2, FGFR3, FGFR4, FGFRL1, FGG, FGL1, FGL2, FGR, FHIT, FHL1, FHL2, FIBCD1, FIBP, FIGN, FILIP1, FIMP, FIS1, FITM1, FITM2, FJX1, FKBP11, FKBP1A, FKBP1B, FKBP2, FKBP4, FKBP8, FKRP, FKTN
65. FLACC1, FLAD1, FLCN, FLG, FLG2, FLNA, FLNB, FLNC, FLOT1, FLOT2, FLRT1, FLRT2, FLRT3, FLT1, FLT3, FLT3LG, FLT4, FLVCR1, FLVCR2, FMN2, FMNL1, FMNL2, FMNL3, FMO1, FMO2, FMO3, FMO5, FMOD, FMR1, FMR1NB, FN1, FNDC3A, FNDC3B, FNDC4, FNDC5, FNDC8, FNDC9, FNTB, FOCAD, FOLH1, FOLH1B, FOLR1, FOXA2, FOXM1, FOXN3, FOXP2, FPR1, FPR2, FRAS1, FREM1
66. FREM2, FRK, FRMD3, FRMD4B, FRMD5, FRMD7, FRMPD1, FRMPD2, FRMPD4, FRRS1L, FRS2, FRY, FRYL, FRZB, FSCN1, FSCN3, FSD1L, FSHB, FSHR, FST, FSTL1, FSTL3, FSTL4, FSTL5, FTCD, FTH1, FTL, FUCA1, FUCA2, FUNDC1, FUNDC2, FURIN, FUT1, FUT2, FUT3, FUT4, FUT7, FUT8, FXYD1, FXYD2, FXYD3, FXYD6, FXYD7, FYB1, FYB2, FYN, FZD1, FZD10, FZD2, FZD3

Category: membrane (part 1 of 3)